FAM161B (Homo sapiens): relations recorded in Comparative Toxicogenomics Database

FAM161B is affected by 17beta-estradiol [PMID 31614463, 32622090]; Aflatoxin B2 alpha [PMID 30157460]; Arsenic [PMID 25304211]; N(alpha)-methyl-L-tryptophan [PMID 31054353]; Resveratrol [PMID 19167446]; aflatoxin B1 [PMID 30157460]; all-trans-retinoic acid [PMID 23724009]; aristolochic acid A [PMID 33212167]; benzo[a]pyrene [PMID 30157460]; benzo[e]pyrene [PMID 30157460]; coumestrol [PMID 19167446]; ethyl methanesulfonate [PMID 23649840]; formaldehyde [PMID 23649840]; methapyrilene [PMID 30157460]; methyl methanesulfonate [PMID 23649840, 26011545]; sunitinib [PMID 31533062]; urethane [PMID 28818685].